MNXR185186: reaction in the MetaNetX namespace

Reaction: 2-aminoprop-2-enoate + 3-sulfanyl-1-pentanol = 3-sulfanylpentan-1-ol-L-cysteine
Mass and charge balanced.

The same reaction in each source database:
- MetaCyc RXN-19553: S-(5-hydroxypentan-3-yl)-L-cysteine => 2-aminoprop-2-enoate + 3-sulfanylpentan-1-ol
- Rhea 64776: 3-sulfanylpentan-1-ol-L-cysteine = 3-sulfanyl-1-pentanol + 2-aminoprop-2-enoate
- ModelSEED rxn43492: 3-sulfanylpentan-1-ol-[Cys] conjugate = Dehydroalanine + 3-sulfanylpentan-1-ol
